Pathway figure: Models for repression of TGFB signaling by the Smurf-Smad7 complex and reactivation of TGFB signaling by the Jab1/CSN5-Smad7 complex
Paper: Jab1/CSN5, a Component of the COP9 Signalosome, Regulates Transforming Growth Factor β Signaling by Binding to Smad7 and Promoting Its Degradation. Byung-Chul Kim, et al. Mol Cell Biol. 2004 Mar;24(6):2251-2262. PMC355855, F10
Possible Homo sapiens genes, matched automatically to the figure's text: SMAD2, SMAD3, SMURF2, SMURF1, SMAD7

Caption: Models for repression of TGF-β signaling by the Smurf-Smad7 complex and reactivation of TGF-β signaling by the Jab1/CSN5-Smad7 complex. (A) Smad7 inhibits TGF-β signaling by preventing access of Smad2 or Smad3 to the TGF-β receptor. (B) Smad7 inhibits TGF-β1 signaling by binding directly to Smurfs, bringing the Smurf/Smad7 complex to TβRI, and inducing the turnover of TβRI. (C) Jab1/CSN5 enhances TGF-β signaling by binding to Smad7 and inducing degradation of Smad7 through the COP9-proteosome pathway.
